# Autoinducer 2 import system permease protein lsrC (lsrC, ECDH10B_1645, UniProt B1XEA2); also called AI-2 import system permease protein lsrC

Organism: Escherichia coli K-12 MG1655
Location: Cell inner membrane; Multi-pass membrane protein
General function: Involved in transporter activity
Specific function: Part of the ABC transporter complex lsrABCD involved in autoinducer 2 (AI-2) import. Probably responsible for the translocation of the substrate across the membrane

## Reactions
(2R,4S)-2-methyl-2,3,3,4-tetrahydroxytetrahydrofuran + Phosphoribosyl-ATP + Water + (2R,4S)-2-Methyl-2,3,3,4-tetrahydroxytetrahydrofuran => (2R,4S)-2-methyl-2,3,3,4-tetrahydroxytetrahydrofuran + Adenosine diphosphate + Hydrogen ion + Pyrophosphate + ADP

## Metabolites
(2R,4S)-2-Methyl-2,3,3,4-tetrahydroxytetrahydrofuran; ADP; Hydrogen ion; Phosphoribosyl-ATP; Water

## Gene Ontology
Component: cell part; membrane
Function: transporter activity
Process: establishment of localization; transport

## References
PMID 18245285